Protein: Dennd1a (DENN domain containing 1A)
Species: Mus musculus
Database: PhosphoSitePlus regulatory sites
Protein type: GEF; GEF, Rab; Vesicle
UniProt: Q8K382

Modified sites with a known effect (2):
- S536 phosphorylation: PYRTLKEsDSAEGDE | function: molecular association, regulation | protein binding: 14-3-3 epsilon (induced) | PMID 26055712
- S538 phosphorylation: RTLKESDsAEGDETE | function: molecular association, regulation | protein binding: 14-3-3 epsilon (induced) | PMID 26055712
